Murein Recycling in Salmonella enterica subsp. enterica serovar Typhimurium str. LT2
Subsystem of STM_v1_0, a genome-scale metabolic model of Salmonella enterica subsp. enterica serovar Typhimurium str. LT2. It holds 38 reactions and 28 genes.

1. Murein D,D-endopeptidase (murein3px4p) (periplasm) (MDDEP2pp)
   H2O + Two disacharide linked murein units, tripeptide crosslinked tetrapeptide (A2pm->D-ala) (middle of chain) => Two linked disacharide tetrapeptide and tripeptide murein units (uncrosslinked, middle of chain)  (periplasm)
   Genes: dacB or mepA or pbpG

2. Murein lytic transglycosylase (murein4p3p) (periplasm) (MLTGY2pp)
   Two linked disacharide tetrapeptide and tripeptide murein units (uncrosslinked, middle of chain) => N-Acetyl-D-glucosamine(anhydrous)N-Acetylmuramyl-tripeptide + N-Acetyl-D-glucosamine(anhydrous)N-Acetylmuramyl-tetrapeptide  (periplasm)
   Genes: slt or mltA or mltB or emtA or mltC

3. N-Acetyl-D-glucosamine(anhydrous)N-Acetylmuramyl-tripeptide amidase (periplasm) (AGM3PApp)
   N-Acetyl-D-glucosamine(anhydrous)N-Acetylmuramyl-tripeptide + H2O => L-alanine-D-glutamate-meso-2,6-diaminoheptanedioate + N-Acetyl-D-glucosamine(anhydrous)N-Acetylmuramic acid  (periplasm)
   Genes: amiB or amiA or amiC

4. Tripeptide (LalaDgluMdap) transport via ABC system (periplasm) (3PEPTabcpp)
   L-alanine-D-glutamate-meso-2,6-diaminoheptanedioate [periplasm] + ATP [cytosol] + H2O [cytosol] => L-alanine-D-glutamate-meso-2,6-diaminoheptanedioate [cytosol] + ADP [cytosol] + H+ [cytosol] + Phosphate [cytosol]
   Genes: mppA and oppB and oppC and oppD and oppF

5. L-alanyl-gamma-D-glutamyl-meso-diaminopimelate hydrolase (LADGMDH)
   L-alanine-D-glutamate-meso-2,6-diaminoheptanedioate + H2O => Meso-2,6-Diaminoheptanedioate + L-alanine-D-glutamate  (cytosol)
   Genes: ycjI

6. L-alanyl-gamma-glutamate epimerase (ALAGLUE), EC 5.1.1.20
   L-alanine-D-glutamate <=> L-alanine-L-glutamate  (cytosol)
   Genes: ycjG

7. L-alanyl-gamma-L-glutamate peptidase (LALGP), EC 3.4.13.18
   L-alanine-L-glutamate + H2O => L-Alanine + L-Glutamate  (cytosol)
   Genes: pepD

8. UDP-N-acetylmuramate:L-alanyl-gamma-D-glutamyl-meso-diaminopimelate ligase (UM3PL)
   L-alanine-D-glutamate-meso-2,6-diaminoheptanedioate + ATP + UDP-N-acetylmuramate => ADP + H+ + Phosphate + UDP-N-acetylmuramoyl-L-alanyl-D-gamma-glutamyl-meso-2,6-diaminopimelate  (cytosol)
   Genes: mpl

9. GlcNAc-anhMurNAc transport in via proton symport (periplasm) (AGMt2pp)
   N-Acetyl-D-glucosamine(anhydrous)N-Acetylmuramic acid [periplasm] + H+ [periplasm] => N-Acetyl-D-glucosamine(anhydrous)N-Acetylmuramic acid [cytosol] + H+ [cytosol]
   Genes: ampG

10. N-Acetyl-D-glucosamine(anhydrous)N-Acetylmuramyl beta -1,4-N-acetylglucosaminidase (AGMH)
   N-Acetyl-D-glucosamine(anhydrous)N-Acetylmuramic acid + H2O => N-Acetyl-D-glucosamine + 1,6-anhydrous-N-Acetylmuramate  (cytosol)
   Genes: nagZ

11. N-acetylglucosamine kinase (ACGAMK), EC 2.7.1.59
   N-Acetyl-D-glucosamine + ATP => N-Acetyl-D-glucosamine 6-phosphate + ADP + H+  (cytosol)
   Genes: ycfX

12. 1,6-anhydrous-N-Acetylmuramate kinase (ANHMK)
   1,6-anhydrous-N-Acetylmuramate + ATP + H2O => N-acetylmuramate 6-phosphate + ADP + H+  (cytosol)
   Genes: ydhH

13. GlcNAc-anhMurNAc tripeptide transport in via proton symport (periplasm) (AGM3Pt2pp)
   N-Acetyl-D-glucosamine(anhydrous)N-Acetylmuramyl-tripeptide [periplasm] + H+ [periplasm] => N-Acetyl-D-glucosamine(anhydrous)N-Acetylmuramyl-tripeptide [cytosol] + H+ [cytosol]
   Genes: ampG

14. N-Acetyl-D-glucosamine(anhydrous)N-Acetylmuramyl-tripeptide amidase (AGM3PA)
   N-Acetyl-D-glucosamine(anhydrous)N-Acetylmuramyl-tripeptide + H2O => L-alanine-D-glutamate-meso-2,6-diaminoheptanedioate + N-Acetyl-D-glucosamine(anhydrous)N-Acetylmuramic acid  (cytosol)
   Genes: ampD

15. N-Acetyl-D-glucosamine(anhydrous)N-Acetylmuramyl-tripeptide beta -1,4-N-acetylglucosaminidase (AGM3PH)
   N-Acetyl-D-glucosamine(anhydrous)N-Acetylmuramyl-tripeptide + H2O => N-Acetyl-D-glucosamine + 1,6-anhydrous-N-Acetylmuramyl-tripeptide  (cytosol)
   Genes: nagZ

16. Anhydrous-N-Acetylmuramyl-tripeptide amidase (AM3PA)
   1,6-anhydrous-N-Acetylmuramyl-tripeptide + H2O => L-alanine-D-glutamate-meso-2,6-diaminoheptanedioate + 1,6-anhydrous-N-Acetylmuramate  (cytosol)
   Genes: ampD

17. N-Acetyl-D-glucosamine(anhydrous)N-Acetylmuramyl-tetrapeptide amidase (periplasm) (AGM4PApp)
   N-Acetyl-D-glucosamine(anhydrous)N-Acetylmuramyl-tetrapeptide + H2O => L-alanine-D-glutamate-meso-2,6-diaminoheptanedioate-D-alanine + N-Acetyl-D-glucosamine(anhydrous)N-Acetylmuramic acid  (periplasm)
   Genes: amiC or amiB or amiA

18. Tetrapeptide L,D-carboxypeptidase (periplasm) (4PCPpp)
   L-alanine-D-glutamate-meso-2,6-diaminoheptanedioate-D-alanine + H2O => L-alanine-D-glutamate-meso-2,6-diaminoheptanedioate + D-Alanine  (periplasm)

19. Tetrapeptide (LalaDgluMdapDala) transport via ABC system (periplasm) (4PEPTabcpp)
   L-alanine-D-glutamate-meso-2,6-diaminoheptanedioate-D-alanine [periplasm] + ATP [cytosol] + H2O [cytosol] => L-alanine-D-glutamate-meso-2,6-diaminoheptanedioate-D-alanine [cytosol] + ADP [cytosol] + H+ [cytosol] + Phosphate [cytosol]
   Genes: oppA and oppB and oppC and oppD and oppF

20. Tetrapeptide L,D-carboxypeptidase (4PCP)
   L-alanine-D-glutamate-meso-2,6-diaminoheptanedioate-D-alanine + H2O => L-alanine-D-glutamate-meso-2,6-diaminoheptanedioate + D-Alanine  (cytosol)
   Genes: ycgQ

21. UDP-N-acetylmuramate:L-alanyl-gamma-D-glutamyl-meso-diaminopimelate-D-alanine ligase (UM4PL)
   L-alanine-D-glutamate-meso-2,6-diaminoheptanedioate-D-alanine + ATP + UDP-N-acetylmuramate => ADP + H+ + Phosphate + UDP-N-acetylmuramoyl-L-alanyl-D-gamma-glutamyl-meso-2,6-diaminopimelate-D-alanine  (cytosol)
   Genes: mpl

22. UDP-N-acetylmuramoyl-L-alanyl-D-gamma-glutamyl-meso-2,6-diaminopimelate-D-alanine L,D-carboxypeptidase (UM4PCP)
   H2O + UDP-N-acetylmuramoyl-L-alanyl-D-gamma-glutamyl-meso-2,6-diaminopimelate-D-alanine => D-Alanine + UDP-N-acetylmuramoyl-L-alanyl-D-gamma-glutamyl-meso-2,6-diaminopimelate  (cytosol)
   Genes: ycgQ

23. N-Acetyl-D-glucosamine(anhydrous)N-Acetylmuramyl-tetrapeptide L,D-carboxypeptidase (periplasmic) (AGM4PCPpp)
   N-Acetyl-D-glucosamine(anhydrous)N-Acetylmuramyl-tetrapeptide + H2O => D-Alanine + N-Acetyl-D-glucosamine(anhydrous)N-Acetylmuramyl-tripeptide  (periplasm)

24. GlcNAc-anhMurNAc tetrapeptide transport in via proton symport (periplasm) (AGM4Pt2pp)
   N-Acetyl-D-glucosamine(anhydrous)N-Acetylmuramyl-tetrapeptide [periplasm] + H+ [periplasm] => N-Acetyl-D-glucosamine(anhydrous)N-Acetylmuramyl-tetrapeptide [cytosol] + H+ [cytosol]
   Genes: ampG

25. N-Acetyl-D-glucosamine(anhydrous)N-Acetylmuramyl-tetrapeptide amidase (AGM4PA)
   N-Acetyl-D-glucosamine(anhydrous)N-Acetylmuramyl-tetrapeptide + H2O => L-alanine-D-glutamate-meso-2,6-diaminoheptanedioate-D-alanine + N-Acetyl-D-glucosamine(anhydrous)N-Acetylmuramic acid  (cytosol)
   Genes: ampD

26. N-Acetyl-D-glucosamine(anhydrous)N-Acetylmuramyl-tetrapeptide L,D-carboxypeptidase (AGM4PCP)
   N-Acetyl-D-glucosamine(anhydrous)N-Acetylmuramyl-tetrapeptide + H2O => D-Alanine + N-Acetyl-D-glucosamine(anhydrous)N-Acetylmuramyl-tripeptide  (cytosol)
   Genes: ycgQ

27. N-Acetyl-D-glucosamine(anhydrous)N-Acetylmuramyl-tetrapeptide beta -1,4-N-acetylglucosaminidase (AGM4PH)
   N-Acetyl-D-glucosamine(anhydrous)N-Acetylmuramyl-tetrapeptide + H2O => N-Acetyl-D-glucosamine + 1,6-anhydrous-N-Acetylmuramyl-tetrapeptide  (cytosol)
   Genes: nagZ

28. Anhydrous-N-Acetylmuramyl-tetrapeptide amidase (AM4PA)
   1,6-anhydrous-N-Acetylmuramyl-tetrapeptide + H2O => L-alanine-D-glutamate-meso-2,6-diaminoheptanedioate-D-alanine + 1,6-anhydrous-N-Acetylmuramate  (cytosol)
   Genes: ampD

29. Anhydrous-N-Acetylmuramyl-tetrapeptide L,D-carboxypeptidase (AM4PCP)
   1,6-anhydrous-N-Acetylmuramyl-tetrapeptide + H2O => D-Alanine + 1,6-anhydrous-N-Acetylmuramyl-tripeptide  (cytosol)
   Genes: ycgQ

30. Murein D,D-endopeptidase (murein5px4p) (periplasm) (MDDEP3pp)
   H2O + Two disacharide linked murein units, pentapeptide crosslinked tetrapeptide (A2pm->D-ala) (middle of chain) => Two linked disacharide pentapeptide and tetrapeptide murein units (uncrosslinked, middle of chain)  (periplasm)
   Genes: dacB or mepA or pbpG

31. Murein D,D-endopeptidase (murein4px4px4p) (periplasm) (MDDEP4pp)
   H2O + Three disacharide linked murein units (tetrapeptide crosslinked tetrapeptide (A2pm->D-ala) & tetrapeptide corsslinked tetrapeptide (A2pm->D-ala)) (middle of chain) => Three disacharide linked murein units (tetrapeptide crosslinked tetrapeptide (A2pm->D-ala), one uncrosslinked tetrapaptide) (middle of chain)  (periplasm)
   Genes: dacB or mepA or pbpG

32. Murein lytic transglycosylase (murein4px4p4p) (periplasm) (MLTGY4pp)
   Three disacharide linked murein units (tetrapeptide crosslinked tetrapeptide (A2pm->D-ala), one uncrosslinked tetrapaptide) (middle of chain) => N-Acetyl-D-glucosamine(anhydrous)N-Acetylmuramyl-tetrapeptide + Two disacharide linked murein units, tetrapeptide corsslinked tetrapeptide (A2pm->D-ala) (middle of chain)  (periplasm)
   Genes: slt or mltA or mltB or emtA or mltC

33. Murein D,D-endopeptidase (murein4px4p) (periplasm) (MDDEP1pp)
   H2O + Two disacharide linked murein units, tetrapeptide corsslinked tetrapeptide (A2pm->D-ala) (middle of chain) => Two linked disacharide tetrapeptide murein units (uncrosslinked, middle of chain)  (periplasm)
   Genes: dacB or mepA or pbpG

34. Murein lytic transglycosylase (murein4p4p) (periplasm) (MLTGY1pp)
   Two linked disacharide tetrapeptide murein units (uncrosslinked, middle of chain) => 2 N-Acetyl-D-glucosamine(anhydrous)N-Acetylmuramyl-tetrapeptide  (periplasm)
   Genes: slt or mltA or mltB or emtA or mltC

35. Murein L,D-endopeptidase (murein3px3p) (periplasm) (MLDEP1pp)
   H2O + Two disacharide linked murein units, tripeptide crosslinked tripeptide (A2pm->A2pm) (middle of chain) => Two linked disacharide tripeptide murein units (uncrosslinked, middle of chain)  (periplasm)

36. Murein lytic transglycosylase (murein3p3p) (periplasm) (MLTGY3pp)
   Two linked disacharide tripeptide murein units (uncrosslinked, middle of chain) => 2 N-Acetyl-D-glucosamine(anhydrous)N-Acetylmuramyl-tripeptide  (periplasm)
   Genes: slt or mltA or mltB or emtA or mltC

37. Murein L,D-endopeptidase (murein5px3p) (periplasm) (MLDEP2pp)
   H2O + Two disacharide linked murein units, pentapeptide corsslinked tripeptide (A2pm->A2pm) (middle of chain) => Two linked disacharide pentapeptide and tripeptide murein units (uncrosslinked, middle of chain)  (periplasm)

38. D alanine D alanine dipeptidase (ALAALAD_1), EC 3.4.13.22
   D-Alanyl-D-alanine + H2O => 2 D-Alanine  (periplasm)
   Genes: pdgL

Genes: ycfX, mppA, oppB, oppC, oppD, oppF, ycgQ, ampD, amiB, amiA, amiC, nagZ, ampG, oppA, ydhH, ycjG, ycjI, pepD, dacB, mepA, pbpG, slt, mltA, mltB, emtA, mltC, mpl, pdgL